EC 4.99.1.1, ferrochelatase (SABIO-RK enzyme)
Other names: protoheme ferro-lyase (protoporphyrin-forming); ferro-protoporphyrin chelatase; iron chelatase; heme synthetase; heme synthase; protoheme ferro-lyase
Class: Lyases > Other lyases > Sole sub-subclass for lyases that do not belong in the other subclasses

Reactions measured:
- Fe2+ + Protoporphyrin <-> 2 H+ + Heme
- Zn2+ + Protoporphyrin <-> 2 H+ + Zinc protoporphyrin-9
- Fe2+ + Mesoporphyrin IX <-> 2 H+ + Mesoheme
- Zn2+ + Mesoporphyrin IX <-> 2 H+ + Zinc mesoporphyrin IX